FGD1: pathway-derived functional interactions
Reactome functional interaction network. Organism: Homo sapiens.

FGD1 acts on [activation, catalysis] CDC42.
FGD1 acts on [catalysis] RAC1, RHOA, RHOB, RHOC.